Pathway figure: The OAS/RNase L system, an innate immunity pathway that acts against viral infections
Paper: Viral Encounters with 2′,5′-Oligoadenylate Synthetase and RNase L during the Interferon Antiviral Response . Robert H. Silverman. J Virol. 2007 Dec;81(23):12720-12729. PMC2169107, F1

Caption: (A) The OAS/RNase L system, an innate immunity pathway that acts against viral infections. PPi, pyrophosphate; 2′PDE, 2′-phosphodiesterase; P'tase, phosphatase; IFN-R, IFN receptor. (B) Domain structure of human RNase L. (Copyright, The Cleveland Clinic Center for Medical Art & Photography; reproduced with permission.)
